EC 4.2.3.180: pseudolaratriene synthase (BRENDA)

Mafu, S.; Karunanithi, P.S.; Palazzo, T.A.; Harrod, B.L.; Rodriguez, S.M.; Mollhoff, I.N.; OBrien, T.E.; Tong, S.; Fiehn, O.; Tantillo, D.J.; Bohlmann, J.; Zerbe, P. Biosynthesis of the microtubule-destabilizing diterpene pseudolaric acid B from golden larch involves an unusual diterpene synthase (2017), Proc. Natl. Acad. Sci. USA, 114, 974-979 .
Organisms: Pseudolarix amabilis
Protein: TPS8 (A0A1L6Z3A0)
Natural substrates and products: geranylgeranyl diphosphate -> pseudolaratriene + diphosphate; no product is formed with geranyl diphosphate or farnesyl diphosphate or in assays with class II diterpene synthases forming copalyl diphosphate of ent- or (+)-stereochemistry
Function: physiological function (enzyme catalyzes the first committed step in pseudolaric acid B biosynthesis, showing a distinct carbocation-driven reaction mechanism en route to the 5,7-trans-fused bicyclic pseudolaratriene scaffold)
Source tissue: bark (expression predominantly in roots and in bark); needle (expression near the limit of detection in needle tissue); root (expression predominantly in roots and in bark)
Variants: R558A (complete loss of activity)
Crystal structure: homology modeling and docking of substrate. The Mg2+-coordinating DDxxD motif and arginine residues R558, R560, and R736 critical for catalysis in Abies grandis are conserved in TPS8
Cloning: expression in Escherichia coli and transient Agrobacterium-mediated expression in Nicotiana benthamiana
Names used: pseudolarene synthase; TPS8